MTHFD2: pathway-derived functional interactions
Reactome functional interaction network. Organism: Homo sapiens.

MTHFD2 is acted on by [expression control] MYC.